Summary of iLTP signaling pathway
Nitric Oxide Signaling Strengthens Inhibitory Synapses of Cerebellar Molecular Layer Interneurons through a GABARAP-Dependent Mechanism. Erik A. Larson, et al. J Neurosci. 2020 Apr 22;40(17):3348-3359. PMC7178912, F8

Summary of iLTP signaling pathway. Schematic summarizing the main signaling events and molecules that lead to the selective recruitment of α3-containing GABAARs into inhibitory synapses of cerebellar MLIs. HFS of parallel fibers from granule cells stimulates extrasynaptic NMDARs of MLIs and activates nNOS through the influx of external Ca2+. nNOS generates NO, which acts on guanylate cyclase (sGC) elevating cGMP which, in turn, stimulates PKG and NOX2. We speculate the production of superoxide by NOX2 leads to the activation of PKC and the recruitment of GABAARs via a GABARAP-dependent pathway. This signaling pathway selectively acts on α3-containing GABAARs and does not affect synapses containing α1-GABAARs.

Possible Homo sapiens genes, matched automatically to the figure's text: CYBB, GRIN1, GRIN2A, GRIN2D, GRIN2B, GRIN2C, GRIN3A, GRIN3B, SGCB, PRKCA, PRKCE, PRKCG, PRKCH, PRKCQ, PRKCB, PRKCD, PRKCI, PRKCZ, PRKD3, PRKG1, GABARAP
